Tetracenomycin polyketide synthesis hydroxylase TcmH (tcmH, UniProt A0A089Z5Z1)

Organism: not recorded
EC: 1.-.-.-

Reactions catalysed
Tetracenomycin F1 + Oxygen <=> Tetracenomycin D3 + Water